Canto-Encalada2022-FBA of simultaneous degradation of ammonia and pollutants (BioModels BIOMD0000001061): Butirosin and neomycin biosynthesis
Organism: Nitrosomonas europaea
1 reaction and 1 gene.
The model assigns no subsystems; reactions are grouped by the KEGG pathway of their KEGG reaction, so a group may be only a fragment of its pathway.

1. FMN reductase, EC 1.5.1.-, 1.5.1.38, 1.5.1.39
   FMN + H+ + NADPH => NADP+ + Reduced FMN  (cytosol)
   Genes: ALW85_RS05235